Pathway: tricarboxylic acid cycle
Organism: Burkholderia pseudomallei (strain 1710b)

Class: Carbohydrate metabolism

Sub-pathway: succinate from succinyl-CoA (ligase route)
Step 1 of 1: Succinate--CoA ligase [ADP-forming] subunit beta, gene sucC (BURPS1710b_0975), UniProt Q3JVL5, EC 6.2.1.5
  succinyl-CoA + ADP + phosphate => succinate + ATP + CoA [RHEA:17661]
  succinyl-CoA + GDP + phosphate => GTP + succinate + CoA [RHEA:22120]
  Cofactors: Mg(2+)
  Evidence for the pathway: by sequence model
